Brassinosteroid biosynthesis in Staphylococcus aureus
Subsystem of Staphylococcus aureus N315 (BioModels MODEL2007150001), a genome-scale metabolic model of Staphylococcus aureus. It holds 10 reactions.
The model assigns no subsystems; reactions are grouped by the KEGG pathway of their KEGG reaction, so a group may be only a fragment of its pathway.

1. 6-Deoxocastasterone:brassinosteroid C6-oxidase, EC 1.14.-.-
   6-Deoxocastasterone + Oxygen ⇌ 6alpha-Hydroxy-castasterone + H2O  (cytosol)
   KEGG R07450

2. 6-Deoxocathasterone:brassinosteroid C23alpha-hydroxylase, EC 1.14.-.-
   6-Deoxocathasterone + Oxygen ⇌ 6-Deoxoteasterone + H2O  (cytosol)
   KEGG R07448

3. 6-Deoxoteasterone:brassinosteroid C3-oxidoreductase, EC 1.14.-.-
   6-Deoxoteasterone ⇌ 3-Dehydro-6-deoxoteasterone  (cytosol)
   KEGG R07449

4. 3-Dehydro-6-deoxoteasterone:brassinosteroid C6-oxidase, EC 1.14.-.-
   3-Dehydro-6-deoxoteasterone + Oxygen ⇌ 3-Dehydroteasterone + H2O  (cytosol)
   KEGG R07457

5. Teasterone:brassinosteroid C3-oxidoreductase, EC 1.14.-.-
   Teasterone ⇌ 3-Dehydroteasterone  (cytosol)
   KEGG R07444

6. 6-Deoxoteasterone:brassinosteroid C6-oxidase, EC 1.14.-.-
   6-Deoxoteasterone + Oxygen ⇌ Teasterone + H2O  (cytosol)
   KEGG R07455

7. 6-Deoxo-cathasterone:brassinosteroid C23alpha-hydroxylase, EC 1.14.-.-
   Cathasterone + Oxygen + Reduced acceptor ⇌ Teasterone + H2O + Acceptor  (cytosol)
   KEGG R07431

8. rxn07302, EC 1.14.-.-
   Typhasterol + Oxygen + Reduced acceptor ⇌ Castasterone + H2O + Acceptor  (cytosol)
   KEGG R07470

9. rxn07299
   Campestanol + Oxygen + Reduced acceptor ⇌ 6alpha-Hydroxycampestanol + H2O + Acceptor  (cytosol)
   KEGG R07467

10. 6-Deoxotyphasterol:brassinosteroid C6-oxidase, EC 1.14.-.-
   6-Deoxotyphasterol + Oxygen ⇌ Typhasterol + H2O  (cytosol)
   KEGG R07458